Mechanism diagram of RBPs in HCC
Exploring RNA binding proteins in hepatocellular carcinoma: insights into mechanisms and therapeutic potential. Xing Ren, et al. J Exp Clin Cancer Res. 2025;44(NA). PMC12020288, F1

Mechanism diagram of RBPs in HCC. RBPs affect the progression of HCC by influencing gene expression, cell proliferation, cell metastasis, angiogenesis, signaling pathways, and post transcriptional modifications

Text mining of the figure suggests these Homo sapiens genes: SRSF2, RALY, SF3B3, RPS7, HNRNPL, GRSF1, IGF2BP3, PUM2, EIF3A, MSI1, SPATS2, STAT3, PNO1, MEX3C, CCDC137, RBM3, PTBP1, YTHDF1, NDUFA13, EIF4E, FUS, SERBP1, NDRG2, IGFBP2, EIF5A2, PDCD4, EEF1A2
